Kim2021 - Development of a Genome-Scale Metabolic Model and Phenome Analysis of the Probiotic Escherichia coli Strain Nissle 1917 (BioModels BIOMD0000001062): Aminoacyl-tRNA biosynthesis
Organism: Escherichia coli
20 reactions and 21 genes.
The model assigns no subsystems; reactions are grouped by the KEGG pathway of their KEGG reaction, so a group may be only a fragment of its pathway.

- TRNA (Glu) + ATP + L-Glutamate -> L-Glutamyl-tRNA(Glu) + AMP + Diphosphate in the cytosol. Glutamyl-tRNA synthetase (EC 6.1.1.17, 6.1.1.24), encoded by gltX [ECOLIN_RS26620].
- TRNA(Arg) + L-Arginine + ATP -> L-Arginyl-tRNA(Arg) + AMP + Diphosphate in the cytosol. Arginyl-tRNA synthetase (EC 6.1.1.19), encoded by C_RS10850 [ECOLIN_RS10725].
- TRNA Asn + L-Asparagine + ATP -> L-Asparaginyl-tRNA(Asn) + AMP + Diphosphate in the cytosol. Asparaginyl-tRNA synthetase (EC 6.1.1.22), encoded by C_RS05050 [ECOLIN_RS04925].
- TRNA(Asp) + L-Aspartate + ATP -> L-Aspartyl-tRNA(Asp) + AMP + Diphosphate in the cytosol. Aspartyl-tRNA synthetase (EC 6.1.1.12, 6.1.1.23), encoded by C_RS10800 [ECOLIN_RS10390].
- TRNA(Cys) + ATP + L-Cysteine -> L-Cysteinyl-tRNA(Cys) + AMP + Diphosphate in the cytosol. Cysteinyl-tRNA synthetase (EC 6.1.1.16, 6.1.1.15), encoded by C_RS02965 [ECOLIN_RS03050].
- TRNA(Gly) + ATP + Glycine -> Glycyl-tRNA(Gly) + AMP + Diphosphate in the cytosol. Glycyl-tRNA synthetase (EC 6.1.1.14), encoded by C_RS20685 [ECOLIN_RS20355] and C_RS20690 [ECOLIN_RS20360].
- TRNA(Gln) + ATP + L-Glutamine -> L-Glutaminyl-tRNA(Gln) + AMP + Diphosphate in the cytosol. Glutaminyl-tRNA synthetase (EC 6.1.1.18), encoded by C_RS03590 [ECOLIN_RS03675].
- TRNA(Leu) + ATP + L-Leucine -> L-Leucyl-tRNA(Leu) + AMP + Diphosphate in the cytosol. Leucyl-tRNA synthetase (EC 6.1.1.4), encoded by C_RS03410 [ECOLIN_RS03495].
- TRNA(His) + ATP + L-Histidine -> L-Histidyl-tRNA(His) + AMP + Diphosphate in the cytosol. Histidyl-tRNA synthetase (EC 6.1.1.21), encoded by C_RS14425 [ECOLIN_RS14285].
- TRNA(Lys) + ATP + L-Lysine -> L-Lysine-tRNA (Lys) + AMP + Diphosphate in the cytosol. Lysyl-tRNA synthetase (EC 6.1.1.6), encoded by C_RS16485 [ECOLIN_RS16105].
- TRNA(Met) + ATP + L-Methionine -> AMP + L-Methionyl-tRNA (Met) + Diphosphate in the cytosol. Methionyl-tRNA synthetase (EC 6.1.1.10), encoded by metG [ECOLIN_RS12395].
- L-Methionyl-tRNA (Met) + 10-Formyltetrahydrofolate -> N-Formylmethionyl-tRNA + H+ + 5,6,7,8-Tetrahydrofolate in the cytosol. Methionyl-tRNA formyltransferase (EC 2.1.2.9), encoded by C_RS19210 [ECOLIN_RS18870].
- TRNA(Ile) + ATP + L-Isoleucine -> L-Isoleucyl-tRNA(Ile) + AMP + Diphosphate in the cytosol. Isoleucyl-tRNA synthetase (EC 6.1.1.5), encoded by C_RS00135 [ECOLIN_RS00130].
- TRNA(Pro) + ATP + L-Proline -> L-Prolyl-tRNA(Pro) + AMP + Diphosphate in the cytosol. Prolyl-tRNA synthetase (EC 6.1.1.15), encoded by C_RS01085 [ECOLIN_RS01070].
- L-Seryl-tRNA(Sec) + Selenophosphate -> L-Selenocysteinyl-tRNA(Sec) + H+ + Phosphate in the cytosol. Selenocysteine synthase (EC 2.9.1.1), encoded by C_RS20845 [ECOLIN_RS20515].
- TRNA(Thr) + ATP + L-Threonine -> L-Threonyl-tRNA(Thr) + AMP + Diphosphate in the cytosol. Threonyl-tRNA synthetase (EC 6.1.1.3), encoded by C_RS10010 [ECOLIN_RS09600].
- TRNA(Tyr) + ATP + L-Tyrosine -> L-Tyrosyl-tRNA(Tyr) + AMP + Diphosphate in the cytosol. Tyrosyl-tRNA synthetase (EC 6.1.1.1), encoded by C_RS09585 [ECOLIN_RS09135].
- TRNA(Trp) + ATP + L-Tryptophan -> L-Tryptophanyl-tRNA(Trp) + AMP + Diphosphate in the cytosol. Tryptophanyl-tRNA synthetase (EC 6.1.1.2), encoded by C_RS19675 [ECOLIN_RS19335].
- TRNA(Val) + ATP + L-Valine -> L-Valyl-tRNA(Val) + AMP + Diphosphate in the cytosol. Valyl-tRNA synthetase (EC 6.1.1.9), encoded by C_RS25295 [ECOLIN_RS24685].
- TRNA(Ser) + ATP + L-Serine -> L-Seryl-tRNA(Ser) + AMP + Diphosphate in the cytosol. Seryl-tRNA synthetase (EC 6.1.1.11), encoded by C_RS04875 [ECOLIN_RS04750].